Possible Homo sapiens genes, matched automatically to the figure's text: CAT, HBD

Caption: a Chemical synthesis of n-butyraldehyde from petrochemical feedstock. Propylene and syngas are reacted under high temperature and pressure to form n-butyraldehyde. Commercially important downstream products are shown as representative applications. b Metabolic pathway for n-butyraldehyde biosynthesis from glucose. Six genes are overexpressed to produce n-butyraldehyde. Native adh genes coding for alcohol dehydrogenases are knocked out to prevent excessive reduction of n-butyraldehyde. Fdh formate dehydrogenase; AtoB acetyl-CoA acetyltransferase; Hbd 3-hydroxybutyryl-CoA dehydrogenase; Crt crotonase; Ter trans-enoyl-CoA reductase; Aldh CoA-acylating aldehyde dehydrogenase
Paper: Renewable synthesis of n-butyraldehyde from glucose by engineered Escherichia coli. Jason T. Ku, et al. Biotechnol Biofuels. 2017;10:291. PMC5713646, F1
Pathway figure: Chemical synthesis of n-butyraldehyde from petrochemical feedstock
